Pathway figure: Inflammation and Insulin Resistance
Paper: Inflammation and Insulin Resistance. Carl de Luca, et al. FEBS Lett. ;582(1):97-105. PMC2246086, Figure 1

Caption: The insulin signaling cascade branches into two main pathways. The PI3K/AKT pathway mediates insulin action on nutrient metabolism including glucose uptake. The Ras/MAPK pathway mediates insulin’s effect on gene expression, but also interacts with the PI3K-AKT pathway to control cell growth and differentiation. Activation of the insulin receptor leads to tyrosine phosphorylation of IRS1 thereby initiating signal transduction. Stimulation of the NFκB and AP-1 Fos/Jun inflammatory pathways results in the activation of the serine kinases, Ikkb and Jnk1, which reduce the signaling ability of IRS1. Additional inflammation-related negative regulators of IRS proteins include the Socs proteins and NO, which are induced in inflammation, and promote IRS degradation. NO also reduces PI3K/Akt activity by s-nitrosylation of Akt.
